A KEGG ortholog group

[Pathways]
- Two-component system (map02020)

[Functional classification]
- KEGG Orthology (KO) > Brite Hierarchies > Protein families: signaling and cellular processes > Transporters
- Transporters > Other transporters > Electrochemical potential-driven transporters

This ortholog is putative tricarboxylic transport membrane protein.
KEGG ortholog K07795
Symbol: tctC

[Genes in model organisms]
- Pseudomonas aeruginosa PAO1: PA0754, PA2209

[Cross-references]
- COG: COG3181
- TC: 2.A.80.1
